Class: G protein-coupled receptor

Ligands:
1. Endogenous: chenodeoxycholic acid (agonist, full agonist; pEC50 5.4; human; PMID 12419312)
2. Endogenous: cholic acid (agonist, full agonist; pEC50 5.0; human; PMID 12419312)
3. Endogenous: deoxycholic acid (agonist, full agonist; pEC50 6.2; human; PMID 12419312)
4. Endogenous: lithocholic acid (agonist, full agonist; pEC50 7.5; human; PMID 12419312)
5. BAR502 (agonist; pEC50 6.4; human; PMID 25247751)
6. INT-767 (agonist; pEC50 6.2; human; PMID 20631053)
7. S-EMCA (agonist, selective; pEC50 6.1; mouse; PMID 20014870)
8. XYT528B (agonist; pEC50 5.6; mouse; PMID 34406006)
9. XYT528B (agonist; pEC50 7.1; human; PMID 34406006)
10. betulinic acid (agonist, full agonist, selective; pEC50 6.0; human; PMID 19911773)
11. compound 11d [PMID: 34406006] (agonist; pEC50 8.2; human; PMID 34406006)
12. compound 11d [PMID: 34406006] (agonist; pEC50 6.0; mouse; PMID 34406006)
13. compound 15 [PMID: 25411721] (agonist; pEC50 7.5; mouse; PMID 25411721)
14. compound 15 [PMID: 25411721] (agonist; pEC50 9.4; human; PMID 25411721)
15. compound 77A [PMID: 37639383] (agonist; pEC50 8.5; mouse; PMID 37639383)
16. compound 77A [PMID: 37639383] (agonist; pEC50 8.7; human; PMID 37639383)
17. oleanolic acid (agonist, full agonist, selective; pEC50 5.7; human; PMID 17825251)

Rank order of potency: lithocholic acid > deoxycholic acid > chenodeoxycholic acid, cholic acid (Human)
Rank order of potency: lithocholic acid > deoxycholic acid > chenodeoxycholic acid, cholic acid (Unknown)

Target: GPBA receptor
Family: Bile acid receptor
Genes: human GPBAR1; mouse Gpbar1; rat Gpbar1